Pathway: adenosylcobalamin biosynthesis
Organism: Parasynechococcus marenigrum (strain WH8102)

Class: Cofactor biosynthesis

Member: Cobyric acid synthase, gene cobQ (SYNW1704), UniProt Q7U5J9
  Function: Catalyzes amidations at positions B, D, E, and G on adenosylcobyrinic A,C-diamide. NH(2) groups are provided by glutamine, and one molecule of ATP is hydrogenolyzed for each amidation.
  Evidence for the pathway: by sequence model

Sub-pathway: cob(II)yrinate a,c-diamide from sirohydrochlorin (anaerobic route)
Step 6 of 10: Cobalt-precorrin-5B C(1)-methyltransferase, gene cbiD (SYNW0046), UniProt Q7UA54, EC 2.1.1.195
  Co-precorrin-5B + S-adenosyl-L-methionine = Co-precorrin-6A + S-adenosyl-L-homocysteine [RHEA:26285]
  Evidence for the pathway: by sequence model
